Organism: Rhizobium rhizogenes (strain K84 / ATCC BAA-868) (Agrobacterium radiobacter)

Member: Phosphomethylpyrimidine synthase, gene thiC (Arad_7398), UniProt B9JMY1, EC 4.1.99.17
  5-amino-1-(5-phospho-beta-D-ribosyl)imidazole + S-adenosyl-L-methionine = 4-amino-2-methyl-5-(phosphooxymethyl)pyrimidine + CO + 5'-deoxyadenosine + formate + L-methionine + 3 H(+) [RHEA:24840]
  Cofactors: [4Fe-4S] cluster
  Evidence for the pathway: by sequence model
Member: Thiazole synthase, gene thiG (Arad_7393), UniProt B9JMX8, EC 2.8.1.10
  [ThiS sulfur-carrier protein]-C-terminal-Gly-aminoethanethioate + 2-iminoacetate + 1-deoxy-D-xylulose 5-phosphate = [ThiS sulfur-carrier protein]-C-terminal Gly-Gly + 2-[(2R,5Z)-2-carboxy-4-methylthiazol-5(2H)-ylidene]ethyl phosphate + 2 H2O + H(+) [RHEA:26297]
  Location: Cytoplasm
  Evidence for the pathway: by sequence model

Sub-pathway: 4-methyl-5-(2-phosphoethyl)-thiazole from 5-(2-hydroxyethyl)-4-methylthiazole
Step 1 of 1: Hydroxyethylthiazole kinase, gene thiM (Arad_9219), UniProt B9JK65, EC 2.7.1.50
  5-(2-hydroxyethyl)-4-methylthiazole + ATP = 4-methyl-5-(2-phosphooxyethyl)-thiazole + ADP + H(+) [RHEA:24212]
  Cofactors: Mg(2+)
  Function: Catalyzes the phosphorylation of the hydroxyl group of 4-methyl-5-beta-hydroxyethylthiazole (THZ).
  Evidence for the pathway: by sequence model

Pathway: thiamine diphosphate biosynthesis (cofactor biosynthesis) in Rhizobium rhizogenes (strain K84 / ATCC BAA-868) (Agrobacterium radiobacter).
